MNXR174669: Mg2+-ATPase

Reaction: H(+) (MNXM1) [side 1] + 1-(15Z-tetracosenoyl)-2-(9Z,12Z,15Z-octadecatrienoyl)-sn-glycero-3-phospho-L-serine (MNXM32642) [side 2] + ADP (MNXM40333) [side 1] + phosphate (MNXM9) [side 1] = 1-(15Z-tetracosenoyl)-2-(9Z,12Z,15Z-octadecatrienoyl)-sn-glycero-3-phospho-L-serine (MNXM32642) [side 1] + ATP (MNXM3) [side 1] + H2O (WATER) [side 1]
Mass and charge balanced. Transport between compartments.
Compounds:
- H(+) (MNXM1; mnx:PROTON), H, charge 1, SMILES [H+]
- 1-(15Z-tetracosenoyl)-2-(9Z,12Z,15Z-octadecatrienoyl)-sn-glycero-3-phospho-L-serine (MNXM32642; slm:000002834), C48H85NO10P, charge -1, SMILES CC/C=C\C/C=C\C/C=C\CCCCCCCC(=O)O[C@H](COC(=O)CCCCCCCCCCCCC/C=C\CCCCCCCC)COP(=O)([O-])OC[C@H]([NH3+])C(=O)[O-]
- ADP (MNXM40333; chebi:456216), C10H12N5O10P2, charge -3, SMILES NC1=NC=NC2=C1N=CN2[C@@H]1O[C@H](COP(=O)([O-])OP(=O)([O-])[O-])[C@@H](O)[C@H]1O
- phosphate (MNXM9; chebi:43474), HO4P, charge -2, SMILES [H]OP(=O)([O-])[O-]
- ATP (MNXM3; chebi:30616), C10H12N5O13P3, charge -4, SMILES NC1=NC=NC2=C1N=CN2[C@@H]1O[C@H](COP(=O)([O-])OP(=O)([O-])OP(=O)([O-])[O-])[C@@H](O)[C@H]1O
- H2O (WATER; mnx:WATER), H2O, charge 0, SMILES [H]O[H]
EC numbers: 3.6.3.1 (Transferred entry: 7.6.2.1)

The same reaction in each source database:
- ModelSEED rxn18342 (Mg2+-ATPase; 3.6.3.1-RXN.ce.metaexp.CPD-8704_CPD-8704; ATP phosphohydrolase (phospholipid-flipping); aminophospholipid-transporting ATPase; flippase; phospholipid-translocating ATPase): H2O [inside] + ATP [inside] + 1-(15Z-tetracosenoyl)-2-(9Z,12Z,15Z-octadecadienoyl)-sn-glycero-3-phosphoserine [inside] = ADP [inside] + Phosphate [inside] + H+ [inside] + 1-(15Z-tetracosenoyl)-2-(9Z,12Z,15Z-octadecadienoyl)-sn-glycero-3-phosphoserine [outside]
